EC 1.14.14.87: 2-hydroxyisoflavanone synthase (BRENDA)
Reaction: (2S)-naringenin + O2 + [reduced NADPH-hemoprotein reductase] = 2,4',5,7-tetrahydroxyisoflavanone + H2O + [oxidized NADPH-hemoprotein reductase]
Class: Oxidoreductases > Acting on paired donors, with incorporation or reduction of molecular oxygen > With reduced flavin or flavoprotein as one donor, and incorporation of one atom of oxygen into the other donor
Synonyms: 2-HIS, 2-hydroxyisoflavanone synthase, 2-hydroxyisoflavanone synthase 1, 2HI synthase, CYP93C, Cyp93C1, CYP93C18, CYP93C2, Cyp93C20, CYT93C, EC 1.14.13.136, EC 1.14.13.86, GmIFS, GmIFS1, IFS, IFS1, IFS2, IFS2-12, isoflavone synthase, isoflavone synthase 2
KEGG pathways: Biosynthesis of secondary metabolites; Isoflavonoid biosynthesis
MetaCyc pathways: isoflavonoid biosynthesis I; isoflavonoid biosynthesis II

Sawada, Y.; Kinoshita, K.; Akashi, T.; Aoki, T.; Ayabe, S. Key amino acid residues required for aryl migration catalysed by the cytochrome P450 2-hydroxyisoflavanone synthase (2002), Plant J., 31, 555-564.
Organisms: Glycyrrhiza echinata
Substrates and products: 7,4'-dihydroxyflavanone + 2 [reduced NADPH-hemoprotein reductase] + 2 O2 -> 2,7,4'-trihydroxyisoflavanone + 3,7,4'-trihydroxyflavanone + 2 [oxidized NADPH-hemoprotein reductase] + 2 H2O (i.e. liquirtigenin; product: 3,7,4'-trihydroxyflavanone is the by-product of the reaction (8% yield))
KM: 0.006 mM for 7,4'-dihydroxyflavanone (mutant enzyme S310T, at pH 7.5, 30°C); 0.008 mM for 7,4'-dihydroxyflavanone (wild type enzyme, at pH 7.5, 30°C); 0.011 mM for 7,4'-dihydroxyflavanone (mutant enzyme K375T, at pH 7.5, 30°C)
Variants: K375T (the mutant catalyses the aryl migration from liquiritigenin to yield 3,7,4'-trihydroxyflavanone only, its pH optimum is at pH 6.5); S310T (the mutant also catalyses the aryl migration from liquiritigenin to yield 2,7,4'-trihydroxyisoflavanone, but the ratio of the by-product (3,7,4'-trihydroxyflavanone) formation is increased from 8% to 36% (pH 7.5), and a small amount (7%) of a new product, 7,4'-dihydroxyflavone, is detected compared to the wild type)
pH optimum: 7.5
Cloning: expressed in Saccharomyces cerevisiae strain BJ2168
Names used: 2-hydroxyisoflavanone synthase; CYP93C2; IFS

Sawada, Y.; Ayabe, S. Multiple mutagenesis of P450 isoflavonoid synthase reveals a key active-site residue (2005), Biochem. Biophys. Res. Commun., 330, 907-913.
Organisms: Glycyrrhiza echinata
Substrates and products: (2S)-7,4'-dihydroxyflavanone + [reduced NADPH-hemoprotein reductase] + O2 -> 2,7,4'-trihydroxyisoflavanone + [oxidized NADPH-hemoprotein reductase] + H2O (i.e. (2S)-liquiritigenin)
Variants: L371V (inactive); L371V/K375T (the mutant shows 3-5% activity levels compared to the wild type. The mutant produces a mixture of 95% 3beta-hydroxyflavanone and 5% flavone from (2S)-liquiritigenin); S310T/K375T (the P450 level of the mutant is approximately 1.5times that of wild type. The mutant shows 3-5% activity levels compared to the wild type); S310T/L371V/K375T (the mutant produces 100% flavone from (2S)-liquiritigenin); S310T/L371V/K375T (the mutant shows 4times higher P450 level than the wild type)
Cloning: expressed in Saccharomyces cerevisiae strain BJ2168
Names used: 2-hydroxyisoflavanone synthase; 2HI synthase; CYP93C; IFS

Akashi, T.; Sawada, Y.; Aoki, T.; Ayabe, S. New scheme of the biosynthesis of formononetin involving 2,7,4'-trihydroxyisoflavanone but not daidzein as the methyl acceptor (2000), Biosci. Biotechnol. Biochem., 64, 2276-2279.
Organisms: Glycyrrhiza echinata
Substrates and products: (2S)-liquiritigenin + [reduced NADPH-hemoprotein reductase] + O2 -> 2,7,4'-trihydroxyisoflavanone + [oxidized NADPH-hemoprotein reductase] + H2O; the enzyme also produces a spirodienone intermediate from (2S)-liquiritigenin which further reacts to 2,7-dihydroxy-4'-methoxyisoflavanone and formononetin
Cloning: expressed in Saccharomyces cerevisiae microsomes
Names used: 2-hydroxyisoflavanone synthase; CYP93C2; IFS

Hashim, M.F.; Hakamatsuka, T.; Ebizuka, Y.; Sankawa, U. Reaction mechanism of oxidative rearrangement of flavanone in isoflavone biosynthesis (1990), FEBS Lett., 271, 219-22.
Organisms: Pueraria montana var. lobata
Substrates and products: liquiritigenin + [reduced NADPH-hemoprotein reductase] + O2 -> 2,7,4'-trihydroxyisoflavanone + [oxidized NADPH-hemoprotein reductase] + H2O (product: major product is 2,7,4'-trihydroxyisoflavanone which further reacts to daidzein)
Metals and ions: Iron (the (P450) enzyme contains iron)
Inhibitors (-): Ancymidol (complete inhibition at 1 mM); CO2 (52% inhibition in the presence of CO2 gas); Metyrapone (complete inhibition at 0.1 mM); SKF 525-A (73% inhibition at 2 mM); uniconazole (complete inhibition at 0.1 mM)
Localisation: microsome
Names used: CYT93C; IFS

Lapcik, O.; Honys, D.; Koblovska, R.; Mackova, Z.; Vitkova, M.; Klejdus, B. Isoflavonoids are present in Arabidopsis thaliana despite the absence of any homologue to known isoflavonoid synthases (2006), Plant Physiol. Biochem., 44, 106-114.
Organisms: no activity in Arabidopsis thaliana

Picmanova, M.; Renak, D.; Fecikova, J.; Ruzika, P.; Miksatkova, P.; Lapcík, O.; Honys, D. Functional expression and subcellular localization of pea polymorphic isoflavone synthase CYP93C18 (2013), Biol. Plant., 57, 635-645.
Organisms: Pisum sativum
Protein: CYP93C18 (Q7XAU5)
Natural substrates and products: (2S)-liquiritigenin + [reduced NADPH-hemoprotein reductase] + O2 -> 2,7,4'-trihydroxyisoflavanone + [oxidized NADPH-hemoprotein reductase] + H2O; (2S)-naringenin + [reduced NADPH-hemoprotein reductase] + O2 -> 2,5,7,4'-tetrahydroxyisoflavanone + [oxidized NADPH-hemoprotein reductase] + H2O
Localisation: endoplasmic reticulum; membrane
Source tissue: leaf
Subunits: x * 59400, SDS-PAGE
Molecular weight: 59400 Da (x * 59400, SDS-PAGE)
Cloning: expressed in Arabidopsis thaliana and in leaves of Nicotiana benthamiana
Names used: 2-HIS; CYP93C18; IFS; isoflavone synthase

Franzmayr, B.K.; Rasmussen, S.; Fraser, K.M.; Jameson, P.E. Expression and functional characterization of a white clover isoflavone synthase in tobacco (2012), Ann. Bot., 110, 1291-1301 .
Organisms: Trifolium repens
Protein: IFS2-12 (I6XNK2)
Function: physiological function (both transient and stable expression of the IFS2_12 or IFS/alfalfa chalcone isomerase constructs in Nicotiana tabacum result in the production of the isoflavonoid genistein and its conjugates)
Names used: IFS2-12

Steele, C.L.; Gijzen, M.; Qutob, D.; Dixon, R.A. Molecular characterization of the enzyme catalyzing the aryl migration reaction of isoflavonoid biosynthesis in soybean (1999), Arch. Biochem. Biophys., 367, 146-150 .
Organisms: Glycine max
Protein: IFS2 (Q9SWR5)
Natural substrates and products: (2S)-naringenin + O2 + [reduced NADPH-hemoprotein reductase] -> 2,4',5,7-tetrahydroxyisoflavanone + H2O + [oxidized NADPH-hemoprotein reductase]; liquiritigenin + O2 + [reduced NADPH-hemoprotein reductase] -> 2,4',7-trihydroxyisoflavanone + H2O + [oxidized NADPH-hemoprotein reductase]; enzyme is more active with liquiritigenin than with naringenin
Localisation: microsome
Subunits: x * 58800, calculated
Cloning: expression in insect cells
Names used: IFS2

Waki, T.; Yoo, D.; Fujino, N.; Mameda, R.; Denessiouk, K.; Yamashita, S.; Motohashi, R.; Akashi, T.; Aoki, T.; Ayabe, S.; Takahashi, S.; Nakayama, T. Identification of protein-protein interactions of isoflavonoid biosynthetic enzymes with 2-hydroxyisoflavanone synthase in soybean (Glycine max (L.) Merr.) (2016), Biochem. Biophys. Res. Commun., 469, 546-551 .
Organisms: Glycine max
Protein: ifs1 (Q9M6B9)
Cofactors: cytochrome P450 (CYP93C)
Function: metabolism ((2S)-flavanones undergo 2-hydroxylation catalyzed by 2-hydroxyisoflavanone synthase (GmIFS), a microsomal cytochrome P450 enzyme (CYP93C), to produce 2-hydroxyisoflavanones pathway of isoflavone biosynthesis in soybean. Analysis of binary protein-protein interactions of 2-hydroxyisoflavanone synthase 1 (GmIFS1), a P450 (CYP93C), with cytoplasmic enzymes involved in isoflavone biosynthesis in soybean, by split-ubiquitin system. Identification of binary interactions between GmIFS1 and chalcone synthase 1 (GmCHS1), and between GmIFS1 and chalcone isomerases (GmCHIs), the interaction of GmCHS1 and GmCHIs with GmIFS1 takes place on endoplasmic reticulum on which GmIFS1 is located); physiological function (enzyme shows binary interactions with cytoplasmic chalcone synthase 1 and chalcone isomerases CHI, both in recombinant Saccharomyces cerevisiae and in planta)
Localisation: endoplasmic reticulum; microsome
Cloning: expression in Saccharomyces cerevisiae; gene ifs1, protein-protein interaction analysis using the split-ubiquitin system, in planta by BiFC, and the yeast two-hybrid system in Saccharomyces cerevisiae. No appreciable yeast growth is detected with any combinations of proteins under the assay conditions
Names used: 2-hydroxyisoflavanone synthase 1; CYP93C; GmIFS; GmIFS1; IFS1

Kim, D.H.; Kim, B.G.; Lee, H.J.; Lim, Y.; Hur, H.G.; Ahn, J.H. Enhancement of isoflavone synthase activity by co-expression of P450 reductase from rice (2005), Biotechnol. Lett., 27, 1291-1294 .
Organisms: Trifolium pratense
Protein: Q84QI4
Substrates and products: (2S)-naringenin + O2 + [reduced NADPH-hemoprotein reductase] -> 2,4',5,7-tetrahydroxyisoflavanone + H2O + [oxidized NADPH-hemoprotein reductase]
Function: physiological function (upon coexpression of IFS with rice P450 reductase in yeast, the production of genistein from naringein increases about 4.3fold)

Chu, S.; Wang, J.; Cheng, H.; Yang, Q.; Yu, D. Evolutionary study of the isoflavonoid pathway based on multiple copies analysis in soybean (2014), BMC Genet., 15, 76 .
Organisms: Glycine max
Protein: IFS2 (Q9SWR5)
Function: malfunction (overexpression and RNAi-mediated silencing of GmMYB29 in soybean hairy roots resulted in increased and decreased isoflavone content, respectively. 11 Natural GmMYB29 polymorphisms are significantly associated with isoflavone contents, and regulation of GmMYB29 expression partially contributes to the observed phenotypic variation, the detected single nucleotide polymorphism is SNP AX-93910416, detected within the 5'-untranslated region of Glyma20g35180 (GmMYB29)); metabolism (the critical branch point enzymes chalcone synthase (CHS) and isoflavone synthase (IFS) lead substrates to the isoflavone synthesis branch and finally generate isoflavones and their derivatives, isoflavone regulation-related transcription factors, overview. Positive regulatory role of GmMYB29 in isoflavone biosynthesis)
Expression: up-regulated (the R2R3-type MYB transcription factor GmMYB29 is located in the nucleus and activates the IFS2 (isoflavone synthase 2) gene promoter. Overexpression and RNAi-mediated silencing of GmMYB29 in soybean hairy roots results in increased and decreased isoflavone content, respectively. 11 Natural GmMYB29 polymorphisms are significantly associated with isoflavone contents, and regulation of GmMYB29 expression partially contributes to a phenotypic variation observed after inhibition of GmMYB29)
Source tissue: hairy root
Names used: IFS2; isoflavone synthase 2

Kochs, G.; Grisebach, H. Enzymic synthesis of isoflavones (1986), Eur. J. Biochem., 155, 311-318 .
Organisms: Glycine max
Substrates and products: (2S)-naringenin + O2 + [reduced NADPH-hemoprotein reductase] -> genistein + 2 H2O + [oxidized NADPH-hemoprotein reductase]; liquiritigenin + O2 + [reduced NADPH-hemoprotein reductase] -> daidzein + 2 H2O + [oxidized NADPH-hemoprotein reductase]; no substrates: (2R)-naringenin and apigenin
Cofactors: cytochrome P450; no cofactors: NADH, FAD, FMN or ascorbate; NADPH (absolutely required)
Activators (+): O2 (absolutely required)
KM: 0.0087 mM for (2S)-naringenin (pH 7.5, temperature not specified in the publication)
Localisation: endoplasmic reticulum
pH optimum: 8-8.6
pH range: 7.1 (half-maximal activity); 9 (half-maximal activity)

Sreevidya, V.S.; Srinivasa Rao, C.; Sullia, S.B.; Ladha, J.K.; Reddy, P.M. Metabolic engineering of rice with soybean isoflavone synthase for promoting nodulation gene expression in rhizobia (2006), J. Exp. Bot., 57, 1957-1969 .
Organisms: Glycine max
Protein: CYP93C1 (O48926)
Function: physiological function (the expression of the IFS gene in Oryza sativa leads to the production of the isoflavone genistein in rice tissues. The genistein produced in rice cells is present in a glycoside form. The expression of isoflavone synthase confers rice plants with the ability to produce flavonoids that are able to induce nod gene expression, albeit to varied degrees, in different rhizobia)
Names used: Cyp93C1

Kim, D.H.; Kim, B.G.; Jung, N.R.; Ahn, J.H. Production of genistein from naringenin using Escherichia coli containing isoflavone synthase-cytochrome P450 reductase fusion protein (2009), J. Microbiol. Biotechnol., 19, 1612-1616 .
Organisms: Trifolium pratense
Protein: Q84QI4
Application: synthesis (construction of an in-frame fusion of IFS and cytochrome P450 reductase from rice after removing the membrane binding domain of both enzymes. Expression of the fusion construct in Escherichia coli leads to conversion of naringenin into genistein. Upon optimization of conditions, 60 microM of genistein can be generated from 80 microM of naringenin)

Jung, W.; Yu, O.; Lau, S.M.; OKeefe, D.P.; Odell, J.; Fader, G.; McGonigle, B. Identification and expression of isoflavone synthase, the key enzyme for biosynthesis of isoflavones in legumes (2000), Nat. Biotechnol., 18, 208-212 .
Organisms: Glycine max
Protein: CYP93C1 (O48926), ifs1 (Q9M6B9)
Substrates and products: (2S)-naringenin + O2 + [reduced NADPH-hemoprotein reductase] -> 2,4',5,7-tetrahydroxyisoflavanone + H2O + [oxidized NADPH-hemoprotein reductase]; liquiritigenin + O2 + [reduced NADPH-hemoprotein reductase] -> 2,4',7-trihydroxyisoflavanone + H2O + [oxidized NADPH-hemoprotein reductase]; the amount of conversion of naringenin to genistein is about 50% less than the conversion of liquiritigenin to daidzein for both isoforms IFS1 and IFS2
Cofactors: cytochrome P450
Function: physiological function (expression in Arabidopsis thaliana leads to production of the isoflavone genistein)
Names used: Cyp93C1; IFS1; IFS2

Pandey, A.; Misra, P.; Khan, M.; Swarnkar, G.; Tewari, M.; Bhambhani, S.; Trivedi, R.; Chattopadhyay, N.; Trivedi, P. Co-expression of Arabidopsis transcription factor, AtMYB12, and soybean isoflavone synthase, GmIFS1, genes in tobacco leads to enhanced biosynthesis of isoflavones and flavonols resulting in osteoprotective activity (2014), Plant Biotechnol. J., 12, 69-80 .
Organisms: Glycine max
Protein: ifs1 (Q9M6D6)
Natural substrates and products: liquiritigenin + [reduced NADPH-hemoprotein reductase] + O2 -> 2,4',7-trihydroxyisoflavanone + [oxidized NADPH-hemoprotein reductase] + H2O
Cofactors: NADPH
Expression: up-regulated (gene ifs1, recombinant coexpression of Arabidopsis thaliana transcription factor, AtMYB12, and Glycine max isoflavone synthase, GmIFS1, genes in Nicotiana benthamiana leads to enhanced biosynthesis of isoflavones and flavonols resulting in osteoprotective activity)
Variants: oestrogen-deficient (ovariectomized, Ovx) mice fed with leaf extract from transgenic plant co-expressing AtMYB12 and GmIFS1 but not wild-type extract exhibit significant conservation of trabecular microarchitecture, reduced osteoclast number and expression of osteoclastogenic genes, higher total serum antioxidant levels, and increased uterine oestrogenicity compared with Ovx mice treated with vehicle (control). The simultaneous coexpression of AtMYB12 and GmIFS1 in tobacco leads to the accumulation of substantial amount of genistein in addition to flavonols
Cloning: gene ifs1, full-length GmIFS1 cDNA is isolated through RT-PCR of total RNA of soybean seedling, recombinant coexpression of Arabidopsis thaliana transcription factor, AtMYB12, and Glycine max isoflavone synthase, GmIFS1, genes in Nicotiana tabacum cv. Petit Havana via Agrobacterium tumefaciens strain LBA4404 transformation method leading to enhanced biosynthesis of isoflavones and flavonols resulting in osteoprotective activity. real-time PCR and RT-PCR enzyme expression analysis
Names used: GmIFS1; isoflavone synthase

Li, X.; Qin, J.C.; Wang, Q.Y.; Wu, X.; Lang, C.Y.; Pan, H.Y.; Gruber, M.Y.; Gao, M.J. Metabolic engineering of isoflavone genistein in Brassica napus with soybean isoflavone synthase (2011), Plant Cell Rep., 30, 1435-1442 .
Organisms: Glycine max
Protein: CYP93C1 (O48926)
Function: physiological function (expression in Brassica napus plants via Agrobacterium tumefaciens-mediated transformation direct the synthesis and accumulation of genistein derivatives in leaves up to 0.72 mg/g dry weight. In addition, expression levels for most Brassica napus genes in the phenylpropanoid pathway are altered)
Source tissue: leaf
Names used: IFS2

Dhaubhadel, S.; McGarvey, B.D.; Williams, R.; Gijzen, M. Isoflavonoid biosynthesis and accumulation in developing soybean seeds (2003), Plant Mol. Biol., 53, 733-743 .
Organisms: Glycine max
Source tissue: embryo (and pod, highest expression level of isoform IFS2. Embryos excised from developing soybean seeds also accumulate isoflavonoids from a synthetic medium. Developing soybean embryos have an ability to synthesize isoflavonoids de novo, but transport from maternal tissues may in part contribute to the accumulation of these natural products in the seed); pod (and embryo, highest expression level of isoform IFS2); root (and seed coat, highest expression level of isoform IFS1); seed coat (and root, highest expression level of isoform IFS1. Developing soybean embryos have an ability to synthesize isoflavonoids de novo, but transport from maternal tissues may in part contribute to the accumulation of these natural products in the seed)

Deavours, B.E.; Dixon, R.A. Metabolic engineering of isoflavonoid biosynthesis in alfalfa (2005), Plant Physiol., 138, 2245-2259 .
Organisms: Medicago truncatula
Protein: MtrunA17_Chr4g0046351 (Q49BZ0)
Function: physiological function (constitutive expression of isoflavone synthase in alfalfa (Medicago sativa) leaves leads to genistein glucoside production (up to 50 nmol/g fresh weight) and to accumulation of glucosides of biochanin A and pratensein. IFS1 is highly expressed in all transgenic organs examined, while genistein accumulation is limited to leaves. IFS1-expressing lines accumulate additional isoflavones, including formononetin and daidzein and the phytoalexin medicarpin, in response to UV-B or Phoma medicaginis. IFS1 expression does not significantly alter global gene expression in the leaves)
Names used: IFS1

Shimada, N.; Akashi, T.; Aoki, T.; Ayabe, S. Induction of isoflavonoid pathway in the model legume Lotus japonicus molecular characterization of enzymes involved in phytoalexin biosynthesis (2000), Plant Sci., 160, 37-47 .
Organisms: Lotus japonicus
Protein: IFS2 (A5LGW8)
Substrates and products: liquiritigenin + O2 + [reduced NADPH-hemoprotein reductase] -> 2,4',7-trihydroxyisoflavanone + H2O + [oxidized NADPH-hemoprotein reductase]
Expression: up-regulated (increased expression upon elicitation)
Localisation: microsome
Cloning: expression in Saccharomyces cerevisiae
Names used: IFS2

Chang, Z.; Wang, X.; Wei, R.; Liu, Z.; Shan, H.; Fan, G.; Hu, H. Functional expression and purification of CYP93C20, a plant membrane-associated cytochrome P450 from Medicago truncatula (2018), Protein Expr. Purif., 150, 44-52 .
Organisms: Medicago truncatula
Protein: Q84Y08
Substrates and products: liquiritigenin + O2 + [reduced NADPH-hemoprotein reductase] -> 2,4',7-trihydroxyisoflavanone + H2O + [oxidized NADPH-hemoprotein reductase]
Variants: deletion of the membrane-spanning domain and insertion of a hydrophilic polypeptide in the N-terminus and a four histidine tag at the C-terminus results dramatically enhanced expression in Escherichia coli and and solubility. The purified enzyme exhibits the same activity as the full length membrane-associated enzyme expressed in yeast
Names used: Cyp93C20

Wang, X.; Pan, H.; Sagurthi, S.; Paris, V.; Zhuo, C.; Dixon, R.A. The protein conformational basis of isoflavone biosynthesis (2022), Commun. Biol., 5, 1249.
Organisms: Medicago truncatula
Protein: MtrunA17_Chr4g0046351 (Q49BZ0)
Crystal structure: hanging drops by the vapor diffusion method, the structure reveals the active site architecture and putative catalytic residues for the dual dehydratase and carboxylesterase activities
Cloning: expression in Escherichia coli
Names used: 2-HIS